Cdc6p is a mitotic CDK inhibitor and a direct substrate of Cdc28p
GO-CAM causal activity model. Organism: Saccharomyces cerevisiae S288C.

Activities:
1. cyclin-dependent protein serine/threonine kinase inhibitor activity, enabled by CDC6 [direct assay: PMID 8930895]
   input: CPX-1701 [PMID 8930895]
   part of: negative regulation of cyclin-dependent protein serine/threonine kinase activity (input CPX-1701) [PMID 8930895]
2. protein serine/threonine kinase activity, enabled by CDC28 [direct assay: PMID 8930895]
   input: CDC6 [PMID 8930895]
Other statements:
- CDC28
- CDC6
- CPX-1701
- cyclin-dependent protein serine/threonine kinase inhibitor activity
- negative regulation of cyclin-dependent protein serine/threonine kinase activity
- protein serine/threonine kinase activity

Gene products: CDC28, CDC6, CPX-1701